Target: hsa-miR-95-5p
Organism: Homo sapiens
Identifier: MIMAT0026473

Regulation collected from pathway and interaction resources:
NR3C2 (Mineralocorticoid receptor) induces transcription of hsa-miR-95-5p [TransmiR; PMID 26082033]